Regulon: LBA1638 regulon
Species: Lactobacillus acidophilus NCFM
Database: RegPrecise 3
Biological process: Transport
Regulator family: TetR
Regulator locus tag: LBA1638
Regulog: LBA1638 - Lactobacillaceae
Regulator type: Transcription factor
Regulation mode: repressor
Size: 2 genes in 1 operons
Method: comparative genomics reconstruction; positions are relative to the first gene's start codon

Regulated operons:
Operon LBA1638-ydgH
  Site: TGTAGATTGTATTCTTCA at -66 (score 6.2)
  LBA1638: Predicted transcriptional regulator, TetR family
  ydgH (LBA1637): Predicted drug exporter protein, RND superfamily
